# MalX PTS permease (PTS system maltose- and glucose-specific EIICB component, malX, UniProt P19642)

Organism: Escherichia coli K-12
EC: 2.7.1.69

## Transport
D-Glucose: Periplasmic Space => Cytosol; transporter in Inner Membrane

## Function
Involved in protein-N(PI)-phosphohistidine-sugar phosphotransferase activity. MalX encodes a phosphotransferase system enzyme II that can recognize glucose and maltose as substrates even though these sugars may not represent the natural substrates of the system.